# Alstrom syndrome
KEGG disease H00417
Category: Congenital malformation

Alstrom syndrome (AS) is a rare autosomal recessive inherited disorder characterized by multiorgan dysfunction. AS shares several features with the common metabolic syndrome, namely obesity, hyperinsulinemia, and hypertriglyceridemia. A wide range of clinical variability is observed among individuals with AS, including among sibs. ALMS1 is the only gene currently known to be associated with AS. However, it is not yet known how this gene causes the disorder.

Genes
ALMS1 (ALMS1 centrosome and basal body associated protein)

Classification
Human diseases in ICD-11 classification > 20 Developmental anomalies > Multiple developmental anomalies or syndromes > LD2Y  Other specified multiple developmental anomalies or syndromes

Cross-references
ICD-11: LD2Y
MeSH: D056769
OMIM: 203800

References
Joy T et al. Alstrom syndrome (OMIM 203800): a case report and literature review. Orphanet J Rare Dis 2:49 (2007) doi:10.1186/1750-1172-2-49
Marshall JD et al. Alstrom syndrome. Eur J Hum Genet 15:1193-202 (2007) doi:10.1038/sj.ejhg.5201933
